Biosynthesis of vancomycin group antibiotics (KEGG pathway)

16 reactions in ModelSEED biochemistry, ordered through shared intermediates.

1. dTDPglucose => H2O + dTDP-4-oxo-6-deoxy-D-glucose
  dTDPglucose 4,6-hydro-lyase, rxn01997; EC 4.2.1.46; dG'0 -9.4 +/- 0.8 kcal/mol (eQuilibrator)
2. dTDP-4-oxo-6-deoxy-D-glucose => H2O + dTDP 1-ester with (6R)-5,6-dihydro-4-hydroxy-6-methyl-5-oxo-2H-pyran
  R06428, rxn04290; EC 4.2.1.-
3. Pyridoxamine phosphate + dTDP 1-ester with (6R)-5,6-dihydro-4-hydroxy-6-methyl-5-oxo-2H-pyran <=> Pyridoxal phosphate + dTDP-3-amino-2,3,6-trideoxy-D-threo-hexopyranos-4-ulose
  R06631, rxn04480; dG'0 5.8 +/- 0.4 kcal/mol (eQuilibrator)
4. S-Adenosyl-L-methionine + dTDP-3-amino-2,3,6-trideoxy-D-threo-hexopyranos-4-ulose <=> S-Adenosyl-homocysteine + H+ + dTDP-3-amino-2,3,6-trideoxy-C-methyl-D-erythro-hexopyranos-4-ulose
  R06627, rxn04476
5. dTDP-3-amino-2,3,6-trideoxy-C-methyl-D-erythro-hexopyranos-4-ulose <=> dTDP-L-4-oxovancosamine
  R06628, rxn04477; dG'0 0.0 +/- 0.0 kcal/mol (eQuilibrator)
6. NADPH + H+ + dTDP-L-4-oxovancosamine <=> NADP + dTDP-L-epivancosamine
  R06629, rxn04478; dG'0 -2.0 +/- 0.4 kcal/mol (eQuilibrator)
7. dTDP-L-vancosamine => 2 H+ + dTDP-L-4-oxovancosamine
  R06630, rxn04479; dG'0 -11.5 +/- 0.6 kcal/mol (eQuilibrator)
8. 4 H+ + 4 Malonyl-CoA => H2O + 3 CoA + 4 CO2 + 3,5-Dihydroxyphenylacetyl-CoA
  unnamed reaction, rxn39736; EC 2.3.1.246
9. O2 + 3,5-Dihydroxyphenylacetyl-CoA => CoA + H+ + 3,5-Dihydroxyphenylglyoxylate
  3,5-dihydroxyphenylacetyl-CoA:oxygen oxidoreductase (3,5-dihydroxyphenylglyoxylate-forming), rxn04473; EC 1.13.11.80
10. Pyridoxamine phosphate + 3,5-Dihydroxyphenylglyoxylate <=> Pyridoxal phosphate + 3,5-Dihydroxy-phenylglycine
  R06634, rxn04483; dG'0 0.9 +/- 0.2 kcal/mol (eQuilibrator)
11. 2-Oxoglutarate + 3,5-Dihydroxy-phenylglycine <=> L-Glutamate + 3,5-Dihydroxyphenylglyoxylate
  (S)-3,5-dihydroxyphenylglycine:2-oxoglutarate aminotransferase, rxn39738; EC 2.6.1.103; dG'0 -1.6 +/- 0.5 kcal/mol (eQuilibrator)
12. H2O + 3,5-Dihydroxyphenylacetyl-CoA => 3 Malonyl-CoA
  R06625, rxn04474
13. L-Tyrosine + 4-Hydroxybenzoylformate <=> p-hydroxyphenylpyruvate + L-4-Hydroxyphenylglycine
  R06626, rxn04475; EC 2.6.1.103; dG'0 1.9 +/- 0.7 kcal/mol (eQuilibrator)
14. O2 + p-hydroxyphenylpyruvate => CO2 + (S)-4-Hydroxymandelate
  4-hydroxyphenylpyruvate:oxygen oxidoreductase (decarboxylating), rxn11674; EC 1.13.11.46
15. FMN + (S)-4-Hydroxymandelate <=> FMNH2 + 4-Hydroxybenzoylformate
  R06633, rxn04482
16. O2 + (S)-4-Hydroxymandelate => H2O2 + 4-Hydroxybenzoylformate
  (S)-4-hydroxymandelate:oxygen 1-oxidoreductase, rxn39737; EC 1.1.3.46

Contained in: Biosynthesis of secondary metabolites